GMP biosynthesis in Xylella fastidiosa (strain M23)

Class: Purine metabolism

Sub-pathway: GMP from XMP (L-Gln route)
Step 1 of 1: GMP synthase [glutamine-hydrolyzing], gene guaA (XfasM23_1531), UniProt B2I6W2, EC 6.3.5.2
  XMP + L-glutamine + ATP + H2O = GMP + L-glutamate + AMP + diphosphate + 2 H(+) [RHEA:11680]
  Evidence for the pathway: by sequence model
